EC 2.6.1.B3: aminopentol:pyruvate aminotransferase FumI (BRENDA)
Reaction: (2S,3S,5R,10S,12R,14R,15S,16S)-2-amino-12,16-dimethylicosane-3,5,10,14,15-pentol + pyruvate = (3S,5R,10S,12R,14R,15S,16S)-3,5,10,14,15-pentahydroxy-12,16-dimethylicosan-2-one + L-alanine
Class: Transferases > Transferring nitrogenous groups > Transaminases
Synonyms: aminopentol:pyruvate aminotransferase, aminotransferase for deamination of hydrolyzed fumonisin B1 (gene fumI), aminotransferase FumI, dhf1, FumI, HFB1 deaminating activity

Protein:
- Sphingopyxis sp. [Hartinger 2011, Hartinger 2010]
- dhf1 (E2E0Q4) (ATCC 55552); bacterium ATCC 55552 [Heinl 2011]
- fumI (D2D3B2); Sphingopyxis macrogoltabida [Heinl 2010]

Natural substrates and products:
- (2S,3S,5R,10S,12R,14R,15S,16S)-2-amino-12,16-dimethylicosane-3,5,10,14,15-pentol + pyruvate -> (3S,5R,10S,12R,14R,15S,16S)-3,5,10,14,15-pentahydroxy-12,16-dimethylicosan-2-one + L-alanine ((2S,3S,5R,10S,12R,14R,15S,16S)-2-amino-12,16-dimethylicosane-3,5,10,14,15-pentol i.e. aminopentoln); Sphingopyxis macrogoltabida [Heinl 2010]
- (2S,3S,5R,10S,12R,14R,15S,16S)-2-amino-12,16-dimethylicosane-3,5,10,14,15-pentol + pyruvate -> (3S,5R,10S,12R,14R,15S,16S)-3,5,10,14,15-pentahydroxy-12,16-dimethylicosan-2-one + L-alanine (the enzyme is involved in degradation of fumonisin B1. Fumonisin B1 is a mycotoxin produced by different phytopathogenic filamentous fungi); bacterium ATCC 55552 [Heinl 2011]

Substrates and products:
- (2S,3S,5R,10S,12R,14R,15S,16S)-2-amino-12,16-dimethylicosane-3,5,10,14,15-pentol + oxaloacetate -> (3S,5R,10S,12R,14R,15S,16S)-3,5,10,14,15-pentahydroxy-12,16-dimethylicosan-2-one + L-aspartate; Sphingopyxis sp. [Hartinger 2011]
- (2S,3S,5R,10S,12R,14R,15S,16S)-2-amino-12,16-dimethylicosane-3,5,10,14,15-pentol + pyruvate -> (3S,5R,10S,12R,14R,15S,16S)-3,5,10,14,15-pentahydroxy-12,16-dimethylicosan-2-one + L-alanine; Sphingopyxis sp. [Hartinger 2010]
- (2S,3S,5R,10S,12R,14R,15S,16S)-2-amino-12,16-dimethylicosane-3,5,10,14,15-pentol + pyruvate -> (3S,5R,10S,12R,14R,15S,16S)-3,5,10,14,15-pentahydroxy-12,16-dimethylicosan-2-one + L-alanine ((2S,3S,5R,10S,12R,14R,15S,16S)-2-amino-12,16-dimethylicosane-3,5,10,14,15-pentol i.e. aminopentol, i.e. hydrolyzed fumonisin B1. The enzyme is independent of oxygen); Sphingopyxis macrogoltabida [Heinl 2010]
- (2S,3S,5R,10S,12R,14R,15S,16S)-2-amino-12,16-dimethylicosane-3,5,10,14,15-pentol + pyruvate -> (3S,5R,10S,12R,14R,15S,16S)-3,5,10,14,15-pentahydroxy-12,16-dimethylicosan-2-one + L-alanine (activity observed with glyoxylate and 2-oxobutyrate, no activity detectable with 2-oxogluarate, substrates hydrolyzed fumonisin B2 and B3 also used); Sphingopyxis sp. [Hartinger 2011]
- (2S,3S,5R,10S,12R,14R,15S,16S)-2-amino-12,16-dimethylicosane-3,5,10,14,15-pentol + pyruvate -> (3S,5R,10S,12R,14R,15S,16S)-3,5,10,14,15-pentahydroxy-12,16-dimethylicosan-2-one + L-alanine (recombinant aminotransferase is able to deaminate HFB1 in the presence of pyruvate and pyridoxal 5'-phosphate); bacterium ATCC 55552 [Heinl 2011]

Cofactors:
- pyridoxal 5'-phosphate; Sphingopyxis sp. [Hartinger 2010]
- pyridoxal 5'-phosphate (heterologously expressed aminotransferase deaminates hydrolyzed fumonisin B1 ((2S,3S,5R,10S,12R,14R,15S,16S)-2-amino-12,16-dimethylicosane-3,5,10,14,15-pentol) in the presence of pyruvate and pyridoxal 5'-phosphate); Sphingopyxis macrogoltabida [Heinl 2010]
- pyridoxal 5'-phosphate (recombinant aminotransferase is able to deaminate (2S,3S,5R,10S,12R,14R,15S,16S)-2-amino-12,16-dimethylicosane-3,5,10,14,15-pentol in the presence of pyruvate and pyridoxal 5'-phosphate); bacterium ATCC 55552 [Heinl 2011]

Activators (+):
- pyridoxal 5'-phosphate; Sphingopyxis sp. [Hartinger 2011]

Inhibitors (-):
- (2S,3S,5R,10S,12R,14R,15S,16S)-2-amino-12,16-dimethylicosane-3,5,10,14,15-pentol (substrate inhibition); Sphingopyxis sp. [Hartinger 2011]

KM:
- 0.0011 mM for (2S,3S,5R,10S,12R,14R,15S,16S)-2-amino-12,16-dimethylicosane-3,5,10,14,15-pentol (pH 8.0, 35°C); Sphingopyxis sp. [Hartinger 2011]
- 0.49 mM for pyruvate (pH 8.0, 35°C); Sphingopyxis sp. [Hartinger 2011]
- 4.15 mM for oxaloacetate (pH 8.0, 35°C); Sphingopyxis sp. [Hartinger 2011]

kcat:
- 1.73 s-1 for (2S,3S,5R,10S,12R,14R,15S,16S)-2-amino-12,16-dimethylicosane-3,5,10,14,15-pentol (pH 8.0, 35°C); Sphingopyxis sp. [Hartinger 2011]

Specific activity:
- 2.2 µmol/min/mg (pH 8.0, 35°C); Sphingopyxis sp. [Hartinger 2011]

Subunits:
- x * 46240, calculated from sequence; bacterium ATCC 55552 [Heinl 2011]
- x * 46300, SDS-PAGE; Sphingopyxis macrogoltabida [Heinl 2010]

Molecular weight:
- 46240 Da (x * 46240, calculated from sequence); bacterium ATCC 55552 [Heinl 2011]
- 46300 Da (x * 46300, SDS-PAGE); Sphingopyxis macrogoltabida [Heinl 2010]
- 48270 Da (calculated); Sphingopyxis sp. [Hartinger 2011]

pH optimum:
- 8 (assay at); bacterium ATCC 55552, Sphingopyxis macrogoltabida [Heinl 2011, Heinl 2010]
- 8.25 (sharp optimum at pH 8.0 and 8.5); Sphingopyxis sp. [Hartinger 2011]

pH range:
- 6.5-9.7; Sphingopyxis sp. [Hartinger 2011]

Temperature optimum:
- 25 °C (assay at); bacterium ATCC 55552, Sphingopyxis macrogoltabida [Heinl 2011, Heinl 2010]
- 35 °C; Sphingopyxis sp. [Hartinger 2011]

Temperature range:
- 6-45 °C; Sphingopyxis sp. [Hartinger 2011]

pI:
- 5.48 (calculated from sequence); bacterium ATCC 55552 [Heinl 2011]

pH stability:
- activity reduced at pH 6.5 or less (1 h, 35°C), activity reduced at pH 8.0 (1 h); Sphingopyxis sp. [Hartinger 2011]

Thermal stability:
- 50 °C (rapid inactivation at 50°C); Sphingopyxis sp. [Hartinger 2011]

Storage:
- -20°C, 25% glycerol, stable for several month; Sphingopyxis sp. [Hartinger 2011]

Cloning:
- expression in Escherichia coli; bacterium ATCC 55552, Sphingopyxis macrogoltabida [Heinl 2011, Heinl 2010]
- His-tagged protein and maltose binding protein fusion protein expressed in different Escherichia coli (DE3) strains at different temeratures and different expression levels; Sphingopyxis sp. [Hartinger 2010]
- His-tagged protein expressed in Escherichia coli ArcticExpress (DE3), His-tag does not affect the enzymatic activity; Sphingopyxis sp. [Hartinger 2011]

Purification:
- His-tagged protein: immobilized metal ion affinity chromatography (Ni2+), maltose binding protein fusion protein: affinity chromatography (dextrin sepharose), cleavage of the fusion protein; Sphingopyxis sp. [Hartinger 2010]
- immobilized metal ion affinity chromatography (Ni2+); Sphingopyxis sp. [Hartinger 2011]

Application:
- food industry (enzymatic detoxification of fumonisins in animal feed and potentially also in foodstuffs intended for human consumption, improvement of food and feed safety); Sphingopyxis macrogoltabida [Heinl 2010]

Names used:
- aminopentol:pyruvate aminotransferase; Sphingopyxis macrogoltabida [Heinl 2010]
- aminotransferase for deamination of hydrolyzed fumonisin B1 (gene fumI); Sphingopyxis sp. [Hartinger 2010]
- aminotransferase FumI; Sphingopyxis sp. [Hartinger 2011]
- dhf1; bacterium ATCC 55552 [Heinl 2011]
- FumI; Sphingopyxis macrogoltabida, Sphingopyxis sp. [Heinl 2010, Hartinger 2010]
- HFB1 deaminating activity; Sphingopyxis macrogoltabida [Heinl 2010]

References:
[Heinl 2011] Heinl, S.; Hartinger, D.; Thamhesl, M.; Schatzmayr, G.; Moll, W.-D.; Grabherr, R. An aminotransferase from bacterium ATCC 55552 deaminates hydrolyzed fumonisin B1 (2011), Biodegradation, 22, 25-30.
[Heinl 2010] Heinl, S.; Hartinger, D.; Thamhesl, M.; Vekiru, E.; Krska, R.; Schatzmayr, G.; Moll, W.D. Grabherr, R.: Degradation of fumonisin B1 by the consecutive action of two bacterial enzymes (2010), J. Biotechnol., 145, 120-129.
[Hartinger 2011] Hartinger, D.; Schwartz, H.; Hametner, C.; Schatzmayr, G.; Haltrich, D.; Moll, W.D. Enzyme characteristics of aminotransferase FumI of Sphingopyxis sp. MTA144 for deamination of hydrolyzed fumonisin B1 (2011), Appl. Microbiol. Biotechnol., 91, 757-768.
[Hartinger 2010] Hartinger, D.; Heinl, S.; Schwartz, H.E.; Grabherr, R.; Schatzmayr, G.; Haltrich, D.; Moll, W.D. Enhancement of solubility in Escherichia coli and purification of an aminotransferase from Sphingopyxis sp. MTA144 for deamination of hydrolyzed fumonisin B1 (2010), Microb. Cell Fact., 9, 62.